Inhibition, NMDARs leads to Aberrant, synaptic formation and plasticity
Key event relationship 3124, AOP-Wiki
Upstream event: Inhibition, NMDARs
Downstream event: Aberrant, synaptic formation and plasticity

Part of:
- Estrogen antagonism leading to increased risk of autism-like behavior (AOP 522)